Organism: Mus musculus
Source: CORUM
Cell line: liver
Purification: cosedimentation through density gradients
Reference: PMID 17903176

Subunits (3):
- Cul3 (cullin 3): Cullin-3
- Keap1 (kelch-like ECH-associated protein 1): Kelch-like ECH-associated protein 1
- Nfe2l2 (nuclear factor, erythroid derived 2, like 2): Nuclear factor erythroid 2-related factor 2

Complex: Keap1-Nrf2-Cul3 complex
The authors propose that Cul3 regulates the Nrf2 turnover through forming the Keap1-Nrf2-Cul3 complex.
Functions: proteasome-mediated ubiquitin-dependent protein catabolic process; ubiquitin-dependent protein catabolic process; response to reactive oxygen species; response to oxidative stress; cytoplasm
